# STAR
Organism: Homo sapiens

Complexes listed under this subunit:
- STAR x4 [PDB; PDB:6t5h, PDB:5oma, PDB:3p0l]